Pathway figure: Signaling pathways involved in the control of skeletal muscle atrophy and hypertrophy
Paper: Signaling pathways controlling skeletal muscle mass. Marc A. Egerman, et al. Crit Rev Biochem Mol Biol. 2014 Jan;49(1):59-68. PMC3913083, F1
Automatic matches of the figure's words to Homo sapiens gene names (unchecked): GDF11, IGF1, ALK, IRS1, SMAD3, SMAD2, MTOR, ATF2, EIF3F, HDAC4

Caption: The signaling pathways involved in the control of skeletal muscle atrophy and hypertrophy. Signaling activated by insulin-like growth factor-1 (IGF1) positively regulates muscle mass, primarily via induction of protein synthesis, downstream of Akt and mTOR. The myostatin/GDF11/activin pathway negatively regulates muscle size, as a result of the phosphorylation of SMAD2/3 – primarily by inhibiting Akt. IGF1 acts via the IGF receptor (IGFR), and the insulin receptor substrate 1 (IRS1), – activating Akt. Akt activates mTOR complex 1 (mTORC1). mTORC1 is a multiprotein complex that requires the protein raptor for its function and is acutely inhibited by FKBP/rapamycin. mTORC1 controls protein synthesis by phosphorylating S6 kinase 1 (S6K) and eIF4E-binding protein (4E-BP). The multiprotein complex mTORC2 includes the protein rictor and contributes to the activation of Akt. Downstream targets of Akt include glycogen synthase kinase 3β (GSK3β) and Forkhead box O (FOXO) transcription factors. Inhibition of GSK3β by Akt relieves inhibition onto the initiation factor eIF2B, and thereby increases protein synthesis. Activation of Akt also inhibits FOXO and decreases expression of the E3 ubiquitin ligases Muscle Atrophy Fbox (MAFbx) and Muscle Ring Finger1 (MuRF1). Substrates of MAFbx and MuRF1 are the initiation factor eIF3-f and myosin chains, respectively. Another more recently discovered E3 ligase is Fbxo40, which can ubiquitinate IRS1 upon IGF1 stimulation, short-circuiting this pathway unless the muscle is capable of synthesizing new IGF1, via maintenance of TORC1/protein synthesis signaling. To induce hypertrophy, in addition to the classical IGF-1/Akt pathway, more recently the Galpha-i2 pathway has been shown to induce hypertrophy via PKC, bypassing Akt. In addition to the PKC pathway downstream of Galpha-i2, there is a PKC-independent pathway which involves inhibition of HDAC4.The myostatin/TGFβ pathway acts via several receptors and results in the activation of Smad 2,3. Activation of Smad proteins inhibits the function of Akt and the expression of MAFbx and MuRF1 by FOXO transcription factors. The function of Smad 2,3 is also inhibited by mTORC1. (see colour version of this figure at www.informahealthcare.com/bmg).
